MNXR186505: reaction in the MetaNetX namespace

Reaction: di-trans,octa-cis-undecaprenyl diphosphate + GlcNAc-1,6-anhydro-MurNAc- (L-alanyl-gamma-D-glutamyl-meso-2,6-diaminopimelate) tripeptide = a nascent peptidoglycan with (L-alanyl-gamma-D-glutamyl-meso-2,6-diaminopimelate) tripeptide
Not balanced or not checked.

The same reaction in each source database:
- ModelSEED rxn45789: a nascent peptidoglycan with (L-alanyl-gamma-D-glutamyl-meso-2,6-diaminopimelate) tripeptide = Bactoprenyl diphosphate + GlcNAc-1,6-anhydro-MurNAc- (L-alanyl-gamma-D-glutamyl-meso-2,6-diaminopimelate) tripeptide
